MNXR166984: reaction in the MetaNetX namespace

Reaction: 2 reduced [adrenodoxin] (MNXM1091352) + (25R)-3alpha,7alpha,12alpha-trihydroxy-5beta-cholestan-26-al (MNXM730282) + O2 (MNXM735438) = 2 oxidized [adrenodoxin] (MNXM1091353) + (25R)-3alpha,7alpha,12alpha-trihydroxy-5beta-cholestan-26-oate (MNXM730275) + H2O (WATER)
Not balanced or not checked.
Compounds:
- reduced [adrenodoxin] (MNXM1091352; rheaG:9998)
- (25R)-3alpha,7alpha,12alpha-trihydroxy-5beta-cholestan-26-al (MNXM730282; chebi:48940), C27H46O4, charge 0, SMILES C[C@H](CCC[C@@H](C)C=O)[C@H]1CC[C@H]2[C@@H]3[C@H](O)C[C@@H]4C[C@H](O)CC[C@]4(C)[C@H]3C[C@H](O)[C@]12C
- O2 (MNXM735438; chebi:15379), O2, charge 0, SMILES O=O
- oxidized [adrenodoxin] (MNXM1091353; rheaG:9999)
- (25R)-3alpha,7alpha,12alpha-trihydroxy-5beta-cholestan-26-oate (MNXM730275; chebi:58734), C27H45O5, charge -1, SMILES C[C@H](CCC[C@@H](C)[C@H]1CC[C@H]2[C@@H]3[C@H](O)C[C@@H]4C[C@H](O)CC[C@]4(C)[C@H]3C[C@H](O)[C@]12C)C(=O)[O-]
- H2O (WATER; mnx:WATER), H2O, charge 0, SMILES [H]O[H]

The same reaction in each source database:
- Rhea 34627: (25R)-3alpha,7alpha,12alpha-trihydroxy-5beta-cholestan-26-al + 2 reduced [adrenodoxin] + O2 + H(+) = (25R)-3alpha,7alpha,12alpha-trihydroxy-5beta-cholestan-26-oate + 2 oxidized [adrenodoxin] + H2O
